CDPDIACYLGLYCEROL (cpd22517) in ModelSEED biochemistry

formula C14H17N3O15P2R2, charge -2; SMILES *C(=O)OC[C@H](COP(=O)([O-])OP(=O)([O-])OC[C@H]1O[C@@H](n2ccc(N)nc2=O)[C@H](O)[C@@H]1O)OC(*)=O

Synonyms: CDP-DAG; a CDP-diacylglycerol

MetaCyc CDPDIACYLGLYCEROL

Formed in:
- CTP + H+ + L-PHOSPHATIDATE <=> PPi + CDPDIACYLGLYCEROL (rxn19270, EC 2.7.7.41)
Consumed in:
- L-Inositol + CDPDIACYLGLYCEROL <=> CMP + H+ + L-1-phosphatidyl-inositols (rxn17715, EC 2.7.8.11)
- Choline + CDPDIACYLGLYCEROL <=> CMP + H+ + Lecithin (rxn17723, EC 2.7.8.24)
- H2O + CDPDIACYLGLYCEROL <=> CMP + 2 H+ + L-PHOSPHATIDATE (rxn19268, EC 3.6.1.26)
- Glycerol-3-phosphate + CDPDIACYLGLYCEROL <=> CMP + H+ + L-1-PHOSPHATIDYL-GLYCEROL-P (rxn20547, EC 2.7.8.5)
- L-Serine + CDPDIACYLGLYCEROL <=> CMP + H+ + L-1-PHOSPHATIDYL-SERINE (rxn20569, EC 2.7.8.8)
- Inositol 3-phosphate + CDPDIACYLGLYCEROL <=> CMP + H+ + CPD-177 (rxn22011)
- CDPDIACYLGLYCEROL + L-1-PHOSPHATIDYL-GLYCEROL <=> CMP + H+ + CARDIOLIPIN (rxn24650, EC 2.7.8.41)
- Choline + CDPDIACYLGLYCEROL <=> CMP + H+ (rxn40612, EC 2.7.8.24)
- L-Threonine + CDPDIACYLGLYCEROL <=> CMP + H+ + L-1-PHOSPHATIDYL-THREONINE (rxn46617, EC 2.7.8.M5)
- Aminoethanol + CDPDIACYLGLYCEROL <=> CMP + H+ + L-1-PHOSPHATIDYL-ETHANOLAMINE (rxn48487)